Left side:
- sulfate (outside): CHEBI:16189; formula O4S, charge -2; SMILES O=S(=O)([O-])[O-]
- phosphate [hydrogenphosphate] (inside): CHEBI:43474; formula HO4P, charge -2; SMILES O=P([O-])([O-])O
- H(+) [hydron] (inside): CHEBI:15378; formula H, charge 1; SMILES [H+]
Right side:
- sulfate (inside): CHEBI:16189; formula O4S, charge -2; SMILES O=S(=O)([O-])[O-]
- phosphate [hydrogenphosphate] (outside): CHEBI:43474; formula HO4P, charge -2; SMILES O=P([O-])([O-])O
- H(+) [hydron] (outside): CHEBI:15378; formula H, charge 1; SMILES [H+]
Reaction SMILES (left to right): O=S(=O)([O-])[O-].O=P([O-])([O-])O.[H+]>>O=S(=O)([O-])[O-].O=P([O-])([O-])O.[H+]
Status: approved, transport across a membrane, chemically balanced.

Enzymes curated in Swiss-Prot (9 proteins, 9 organisms):
- Homo sapiens (Human): UCP2, Dicarboxylate carrier SLC25A8 (P55851; experimental; PMID:24395786)
- Bos taurus (Bovine): UCP2, Dicarboxylate carrier UCP2 (Q3SZI5; by similarity)
- Canis lupus familiaris (Dog) (Canis familiaris): UCP2, Dicarboxylate carrier UCP2 (Q9N2J1; by similarity)
- Cyprinus carpio (Common carp): ucp2, Dicarboxylate carrier UCP2 (Q9W725; by similarity)
- Danio rerio (Zebrafish) (Brachydanio rerio): ucp2, Dicarboxylate carrier UCP2 (Q9W720; by similarity)
- Mus musculus (Mouse): Ucp2, Dicarboxylate carrier UCP2 (P70406; by similarity)
- Pongo abelii (Sumatran orangutan) (Pongo pygmaeus abelii): UCP2, Dicarboxylate carrier UCP2 (Q5R5A8; by similarity)
- Rattus norvegicus (Rat): Ucp2, Dicarboxylate carrier UCP2 (P56500; by similarity)
- Sus scrofa (Pig): UCP2, Dicarboxylate carrier UCP2 (O97562; by similarity)

Literature: PMID:24395786

These participants make up RHEA:73391: sulfate(out) + phosphate(in) + H(+)(in) = sulfate(in) + phosphate(out) + H(+)(out)
